Infiltration, Inflammatory cells
Key event 901, AOP-Wiki

Level of organisation: Tissue
Organ: liver
Component: process inflammatory response (GO:0006954), action increased
Upstream events: Increase, Endothelial Dysfunction
Downstream events: Activation, Macrophages
Taxa (evidence): human (high), mouse (high)

Part of:
- Activation of reactive oxygen species leading the atherosclerosis (AOP 462, as key event)

How it works:
TNF-induced cytokines and chemokines, such as IL-6, IL-8, GMCSF, CXCL1, and RANTES, can instigate and amplify immune responses through triggering the production of acute phase proteins and the recruitment of neutrophils, macrophages, and basophils to the site of inflammation, and by triggering increased production of monocytes/macrophages from bone marrow[1]. Monocytes are the precursors of macrophages and dendritic cells and circulate in the blood for 1-3 days. Upon secretion of chemokines such as CCL2 which is also referred to as monocyte chemoattractant protein 1 (MCP1), they can migrate towards affected tissue. This was nicely demonstrated when depletion of MCP-1 in supernatants of Fas-stimulated cells was sufficient to block almost all THP-1 monocyte chemotaxis. Using an in vivo mouse model, the authors found that Fas stimulation could trigger phagocyte migration by administration of anti-Fas (Jo2) antibody into C57BL/6 mice within 10 h of anti-Fas administration. This correlated with extensive cell death in the thymus and a dramatic increase of CD11b-positive macrophages in the same tissue[1].
Neutrophils, on the other hand, account for about 50 70 % of all blood leukocytes in the human body [2][3]. Upon an inflammatory event, neutrophil production is upregulated, and its lifetime increases as a response to platelet activating factor (PAF), granulocyte-colony stimulating factor (G-CSF) or various pro-inflammatory cytokines, such as interleukin 1ß (IL-1ß) [3]. The crucial role of PMN in the human immune system is long known. In 1968, Baehner and Karnovsky described a link between a reduced PMN activity and the development of chronic granulomatous disease (CGD) [4]. The important peroxidase-mediated bactericidal role of PMN and the formation of superoxide radicals as one of the main bactericial mechanisms was already described more than 30 years ago [5][6]. A strong negative correlation between the chemotactic ability of PMN and patients with increased bacterial sepsis was demonstrated [7], and clinical morbidity from infections is clearly increased with a reduced number of circulating PMN in the blood [8].
The neutrophilic cytosol contains granules that are filled with a variety of proteins, such as defensins, bactericidal-permeability-increasing protein, proteases (e.g. elastase, cathepsins), and myeloperoxidase (MPO) that consumes hydrogen peroxide (H2O2) and generates hypochlorous acid (HOCl), the most bactericidal oxidant that is produced by PMN [8][2]. Activated neutrophils are capable of producing a variety of pro-inflammatory cytokines, e.g. IL-1ß, IL-6, IL-12 and IL-23, and transport internalised pathogens to lymph nodes to support macrophages and dendritic cells in antigen presentation[9]. Also, contact with pathogens results not only in phagocytosis, but also in the so-called oxidative burst, marked by an increased consumption of molecular oxygen and resulting production of reactive oxygen species (ROS) and reactive nitrogen species (RNS) [10].
Deregulation of this response by constant stimulation of PMNs, as could be shown for nanoparticles for example, ultimately leads to the establishment of a (chronic) inflammation. Here, also macrophages play a vital role. Resident alveolar macrophages, such as Kupffer cells in the liver, that usually phagocyte microorgansims or particles will be activated when overwhelmed by the amount of invading pathogens and in turn release inflammatory cytokines and chemokines. Consequently, neutrophils are recruited and activated as described above [11][12].

How it is measured or detected:
Methods that have been previously reviewed and approved by a recognized authority should be included in the Overview section above.
All other methods, including those well established in the published literature, should be described here.
Consider the following criteria when describing each method:
1. Is the assay fit for purpose?
2. Is the assay directly or indirectly (i.e. a surrogate) related to a key event relevant to the final
adverse effect in question?
3. Is the assay repeatable?
4. Is the assay reproducible?
Chemotaxis assays can be performed in vitro/ex vivo by using Chemotaxis Chambers (for example Neuro Probe Chambers). Supernatants can be added to the bottom well of the chamber and 3–8 mm nitrocellulose filters are placed on top, while the top chamber contains the inflammatory cells (for example neutrophils). After a certain time period, the number of migrated cells towards the lower chamber can be determined by staining of the cells[1].
Influx of inflammatory cells (mainly neutrophils) can be analysed by tissue staining by using Haematoxylin and eosin [13].
In mice, neutrophil influx can be analysed using a mouse MPO ELISA kit for lysed tissue [14].

Taxonomic applicability:
[1]: human (cells); [13]: human (tissue; representative for general application in patients, as liver inflammation is commonly found in patients with DILI)
<[15][14][16]: mouse (nanomaterial-induced)

References:
- ↑ 1.0 1.1 1.2 1.3 Cullen SP, Henry CM, Kearney CJ, Logue SE, Feoktistova M, Tynan GA, Lavelle EC, Leverkus M, Martin SJ. Fas/CD95-induced chemokines can serve as "find-me" signals for apoptotic cells. Mol Cell. 2013 Mar 28;49(6):1034-48
- ↑ 2.0 2.1 Freitas M, Lima JL, Fernandes E. Optical probes for detection and quantification of neutrophils' oxidative burst. A review. Anal Chim Acta 2009;649(1):8-23
- ↑ 3.0 3.1 Wessels I, Jansen J, Rink L, Uciechowski P. Immunosenescence of polymorphonuclear neutrophils. ScientificWorldJournal 2010;10:145-60
- ↑ Baehner RL, Karnovsky ML. Deficiency of reduced nicotinamide-adenine dinucleotide oxidase in chronic granulomatous disease. Science 1968;162(859):1277-9
- ↑ Klebanoff SJ. Iodination of bacteria: a bactericidal mechanism. J Exp Med 1967;126(6):1063-78
- ↑ Klebanoff SJ, Rosen H. The role of myeloperoxidase in the microbicidal activity of polymorphonuclear leukocytes. Ciba Found Symp 1978;(65):263-84
- ↑ Christou NV, Meakins JL. Neutrophil function in surgical patients: Two inhibitors of granulocyte chemotaxis associated with sepsis. J Surg Res 1979;26(4):355-364
- ↑ 8.0 8.1 Nauseef WM. How human neutrophils kill and degrade microbes: an integrated view. Immunol Rev 2007;219:88-102
- ↑ Silva MT. Neutrophils and macrophages work in concert as inducers and effectors of adaptive immunity against extracellular and intracellular microbial pathogens. J Leukoc Biol 2010;87(5):805-13
- ↑ Babior BM. Phagocytes and oxidative stress. Am J Med 2000;109(1):33-44
- ↑ Driscoll KE, Deyo LC, Carter JM, Howard BW, Hassenbein DG, Bertram TA. Effects of particle exposure and particle-elicited inflammatory cells on mutation in rat alveolar epithelial cells. Carcinogenesis 1997;18(2):423-30
- ↑ Knaapen AM, Seiler F, Schilderman PA, Nehls P, Bruch J, Schins RP, Borm PJ. Neutrophils cause oxidative DNA damage in alveolar epithelial cells. Free Radic Biol Med 1999;27(1-2):234-40
- ↑ 13.0 13.1 Huebscher SG. Histological assessment of non-alcoholic fatty liver disease. Histopathol. 2006;49:450–465
- ↑ 14.0 14.1 Kermanizadeh A, Brown DM, Hutchison GR, Stone V. Engineered Nanomaterial Impact in the Liver following Exposure via an Intravenous Route–The Role of Polymorphonuclear Leukocytes and Gene Expression in the Organ. Journal of Nanomed & Nanotechnol 2012;04(01):1–7
- ↑ Cui Y, Liu H, Zhou M, Duan Y, Li N, Gong X, Hu R, Hong M, Hong F. Signaling pathway of inflammatory responses in the mouse liver caused by TiO2 nanoparticles. 2011; J. Biomed. Mater. Res. - Part A 96 A:221–229
- ↑ Ma L, Zhao J, Wang J, Liu J, Duan Y, Liu H, Li N, Yan J, Ruan J, Wang H, Hong F. The Acute Liver Injury in Mice Caused by Nano-Anatase TiO2. Nanoscale Res Lett. 2009 Aug 1;4(11):1275-85